SBML model, repository wikipathways/SARS-CoV-2-WikiPathways: WP5263

Publication: PMID 35067816

Down-regulation of ACE2 in COVID-19 increase insulin sensitivity
[-:-] This database type is not implemented yet: EMBL; resource: ENSG00000096717 [CATALYSIS:idc53140c5] Interaction is not connected [DataNode:ba6d0] Unknown species type: RoundedRectangle. Using Unknown [DataNode:e070c] Unknown species type: RoundedRectangle. Using Unknown [HeterodimerAssociationReaction:id2ca5ca67] Reaction should contain at least 2 reactants. GraphId: id2ca5ca67 [HeterodimerAssociationReaction:id8aa24d3a] Reaction should contain at least 2 reactants. GraphId: id8aa24d3a [HeterodimerAssociationReaction:id847d1ac6] Reaction should contain at least 2 reactants. GraphId: id847d1ac6 [HeterodimerAssociationReaction:idd0c3ef49] Reaction should contain at least 2 reactants. GraphId: idd0c3ef49 [Complex:cb8b3] Empty element is invalid [Complex:d31d1] Empty element is invalid

Compartments: PI3 kinase (size 1); Nucleus (size 1); default (size 1)

Species
- P: symbol species_0; in PI3 kinase; initial 0
- Ag II: symbol species_1; in default; initial 0; HMDB HMDB0001035
- Insulin receptor: symbol species_2; in PI3 kinase; initial 0; UniProt P06213 INSR
- MASR: symbol species_3; in PI3 kinase; initial 0
- SREBP-1c: symbol species_4; in PI3 kinase; initial 0; UniProt P36956 SREBF1
- p55-y: symbol species_5; in default; initial 0; Ensembl ENSG00000117461
- p110-y: symbol species_6; in default; initial 0; Ensembl ENSG00000105851
- p110-b : symbol species_7; in default; initial 0; Ensembl ENSG00000051382
- p110-a: symbol species_8; in default; initial 0; Ensembl ENSG00000121879
- Sirtuin1: symbol species_9; in PI3 kinase; initial 0
- IRS2: symbol species_10; in PI3 kinase; initial 0; UniProt Q9Y4H2 IRS2
- p85-a: symbol species_11; in default; initial 0; Ensembl ENSG00000145675
- AT1R: symbol species_12; in PI3 kinase; initial 0
- p85-b: symbol species_13; in default; initial 0; Ensembl ENSG00000105647
- Ag I: symbol species_14; in default; initial 0; PubChem 3081372
- Ag: symbol species_15; in default; initial 0; GeneID 183
- IRS1: symbol species_16; in PI3 kinase; initial 0; UniProt P35568 IRS1
- Ang (1-7): symbol species_17; in default; initial 0
- ACE2: symbol species_18; in PI3 kinase; initial 0; UniProt Q9BYF1 ACE2
- mTOR: symbol species_19; in PI3 kinase; initial 0; GeneID 2475
- Protein: symbol species_20; in Nucleus; initial 0
- ACE: symbol species_21; in default; initial 0; GeneID 1636
- Renin
: symbol species_22; in default; initial 0; GeneID 5972
- Akt2: symbol species_23; in default; initial 0; Ensembl ENSG00000105221
- bbc05: symbol species_24; in PI3 kinase; initial 0
- p110-d: symbol species_25; in default; initial 0; Ensembl ENSG00000171608
- e508c: symbol species_26; in PI3 kinase; initial 0
- PDK1: symbol species_27; in PI3 kinase; initial 0; UniProt Q15118 PDK1
- Akt1: symbol species_28; in default; initial 0; Ensembl ENSG00000142208

Reactions
1. id9b627205 (biochemical reaction): Ag => Ag I
2. id847d1ac6: Ang (1-7) => MASR
3. ida343416e (biochemical reaction): IRS1 => bbc05
4. idfc6b24f5 (biochemical reaction): MASR => Sirtuin1
5. idd0c3ef49: Ag II => AT1R
6. ida1b8e0b5 (biochemical reaction): Ag II => Ang (1-7)
7. idd048d709 (biochemical reaction): Sirtuin1 => e508c
8. id9611565f (biochemical reaction): bbc05 => PDK1
9. id6d6818e4 (biochemical reaction): Ag I => Ang (1-7)
10. ide0c82de6 (biochemical reaction): Ag I => Ag II
11. idc082ff80: SREBP-1c => IRS2
12. id7f397a93 (biochemical reaction): PDK1 => e508c
13. id2ca5ca67: Ag => Renin

14. id8aa24d3a: Ag I => ACE
15. id2e18cfa5 (biochemical reaction): mTOR => e508c
16. idad796751 (biochemical reaction): e508c => mTOR
17. idadc94935 (biochemical reaction): Sirtuin1 => IRS1